Pathway figure: Nicotinamide Riboside for the Prevention and Treatment of Doxorubicin Cardiomyopathy. Opportunities and Prospects
Paper: Nicotinamide Riboside for the Prevention and Treatment of Doxorubicin Cardiomyopathy. Opportunities and Prospects. Ekaterina Podyacheva, et al. Nutrients. 2021 Oct;13(10):3435. PMC8538727, F4
Possible Mus musculus genes, matched automatically to the figure's text: Nampt, nr, Foxo1

Caption: Hypothesis of the impact of NR in the development of doxorubicin cardiomyopathy. It is a popular assumption that the development of doxorubicin (DOX) cardiotoxicity occurs due to the massive generation of ROS, which in turn is caused by a secondary mechanism due to the suppression of topoisomerase 2β. In consequence DNA damage increases, enzymes involved in its repair, PARPs and CD38, are activated, while the activity of sirtuins and NAMPT (the main pathway of NAD+synthesis through NAM under normal physiological conditions, Core Recycling Pathway) is suppressed, and the work of Complex I in the electron transport chain is disrupted, using NADH as an electron donor creating NAD+. Damage to Complex 1 and ATP production leads to accumulation of ROS that increase oxidative stress. Separately doxorubicin reduces tight junction formation by decreasing the expression of the occluded zone (ZO)−1, which can increase doxorubicin levels in the capillary endothelium of the heart muscle. This also reduces nitric oxide (NO) level by enzymatic inhibition, reducing the level of endothelin (ET)−1 accumulation of ROS []. All mechanisms lead to a significant decrease in NAD+ levels, the inability of the antioxidant system of the cardiomyocyte to cope with increased oxidative stress, and mitochondrial dysfunction, which ultimately leads to apoptosis of endothelial and cardiac cells. The administration of nicotinamide riboside (NR) can significantly increase the level of NAD+ through a less energy-intensive synthesis via NRK1/2. An increase in the level of NAD+ activates the work of sirtuins, which are able to induce antioxidant defense systems that restore mitochondrial biogenesis damaged by oxidative stress and promote the activation of autophagy, which is disturbed by doxorubicin leading to the accumulation of nondegradable autolysosomes. NMN synthesis via NR inhibits endothelial inflammation and improves NO-dependent function. Activation of endothelial SIRT1 controls endothelial homeostasis and vascular functionality by modulating the activity of endothelial nitric oxide synthase (eNOS), p53, angiotensin II receptor (Ang II), FOXO1 and other mechanisms [].
